MNXR116812: reaction in the MetaNetX namespace

Reaction: N(1),N(5),N(10)-tris[(E)-caffeoyl]spermidine + 3 an oxidized flavin + 3 H2O = N(1),N(5),N(10)-tris[(E)-p-coumaroyl]spermidine + 3 a reduced flavin + 3 O2
Not balanced or not checked.
EC numbers: 1.14.14

The same reaction in each source database:
- MetaCyc RXN-11260: tricoumaroyl spermidine + 3 a reduced [NADPH-hemoprotein reductase] + 3 dioxygen => tricaffeoyl spermidine + 3 an oxidized [NADPH-hemoprotein reductase] + 3 H2O
